Relations of Homo sapiens RPL36AP44 in Comparative Toxicogenomics Database, through Pathway Commons

RPL36AP44 is affected by temozolomide [PMID 31758290].